SRPK2: innate immunity interactions
Curated in InnateDB. Organism: Homo sapiens.

- AES interacts with SRPK2 (physical association). two hybrid, PMID 25416956
- BMI1 interacts with SRPK2 (physical association). coimmunoprecipitation, epithelial cell, prostate gland, PMID 24457600; affinity chromatography technology, PMID 24457600
- Phosphorylation of SLAIN2 by SRPK2 (phosphorylation reaction; SRPK2 as enzyme, SLAIN2 as enzyme target). protein kinase assay, PMID 23602568
- Phosphorylation of NGLY1 by SRPK2 (phosphorylation reaction; SRPK2 as enzyme, NGLY1 as enzyme target). protein kinase assay, PMID 23602568
- Phosphorylation of MAGEB1 by SRPK2 (phosphorylation reaction; SRPK2 as enzyme, MAGEB1 as enzyme target). protein kinase assay, PMID 23602568
- Phosphorylation of EVI5L by SRPK2 (phosphorylation reaction; SRPK2 as enzyme, EVI5L as enzyme target). protein kinase assay, PMID 23602568
- Phosphorylation of CHUK by SRPK2 (phosphorylation reaction; SRPK2 as enzyme, CHUK as enzyme target). protein kinase assay, PMID 23602568
- Phosphorylation of SREK1 by SRPK2 (phosphorylation reaction; SRPK2 as enzyme, SREK1 as enzyme target). protein kinase assay, PMID 23602568
- Phosphorylation of RBM23 by SRPK2 (phosphorylation reaction; SRPK2 as enzyme, RBM23 as enzyme target). protein kinase assay, PMID 23602568
- Phosphorylation of VIMP by SRPK2 (phosphorylation reaction; SRPK2 as enzyme, VIMP as enzyme target). protein kinase assay, PMID 23602568
- Phosphorylation of EPB41L4A by SRPK2 (phosphorylation reaction; SRPK2 as enzyme, EPB41L4A as enzyme target). protein kinase assay, PMID 23602568
- Phosphorylation of KCNN2 by SRPK2 (phosphorylation reaction; SRPK2 as enzyme, KCNN2 as enzyme target). protein kinase assay, PMID 23602568
- Phosphorylation of NSRP1 by SRPK2 (phosphorylation reaction; SRPK2 as enzyme, NSRP1 as enzyme target). protein kinase assay, PMID 23602568
- Phosphorylation of LUC7L2 by SRPK2 (phosphorylation reaction; SRPK2 as enzyme, LUC7L2 as enzyme target). protein kinase assay, PMID 23602568
- Phosphorylation of SRSF7 by SRPK2 (phosphorylation reaction; SRPK2 as enzyme, SRSF7 as enzyme target). protein kinase assay, PMID 23602568
- Phosphorylation of ZRSR2 by SRPK2 (phosphorylation reaction; SRPK2 as enzyme, ZRSR2 as enzyme target). protein kinase assay, PMID 23602568
- Phosphorylation of ARGLU1 by SRPK2 (phosphorylation reaction; SRPK2 as enzyme, ARGLU1 as enzyme target). protein kinase assay, PMID 23602568
- Phosphorylation of DHX8 by SRPK2 (phosphorylation reaction; SRPK2 as enzyme, DHX8 as enzyme target). protein kinase assay, PMID 23602568
- Phosphorylation of SRSF1 by SRPK2 (phosphorylation reaction; SRPK2 as enzyme, SRSF1 as enzyme target). protein kinase assay, PMID 23602568
- Phosphorylation of SRSF9 by SRPK2 (phosphorylation reaction; SRPK2 as enzyme, SRSF9 as enzyme target). protein kinase assay, PMID 23602568
- Phosphorylation of SNRNP70 by SRPK2 (phosphorylation reaction; SRPK2 as enzyme, SNRNP70 as enzyme target). protein kinase assay, PMID 23602568
- Phosphorylation of RSRC2 by SRPK2 (phosphorylation reaction; SRPK2 as enzyme, RSRC2 as enzyme target). protein kinase assay, PMID 23602568
- Phosphorylation of RSRC1 by SRPK2 (phosphorylation reaction; SRPK2 as enzyme, RSRC1 as enzyme target). protein kinase assay, PMID 23602568
- Phosphorylation of ARL6IP4 by SRPK2 (phosphorylation reaction; SRPK2 as enzyme, ARL6IP4 as enzyme target). protein kinase assay, PMID 23602568
- Phosphorylation of NCK2 by SRPK2 (phosphorylation reaction; SRPK2 as enzyme, NCK2 as enzyme target). protein kinase assay, PMID 23602568
- Phosphorylation of FAM76B by SRPK2 (phosphorylation reaction; SRPK2 as enzyme, FAM76B as enzyme target). protein kinase assay, PMID 23602568
- Phosphorylation of TRA2B by SRPK2 (phosphorylation reaction; SRPK2 as enzyme, TRA2B as enzyme target). protein kinase assay, PMID 23602568
- Phosphorylation of FGF12 by SRPK2 (phosphorylation reaction; SRPK2 as enzyme, FGF12 as enzyme target). protein kinase assay, PMID 23602568
- Phosphorylation of RBM39 by SRPK2 (phosphorylation reaction; SRPK2 as enzyme, RBM39 as enzyme target). protein kinase assay, PMID 23602568
- Phosphorylation of LUC7L by SRPK2 (phosphorylation reaction; SRPK2 as enzyme, LUC7L as enzyme target). protein kinase assay, PMID 23602568
- Phosphorylation of SRSF8 by SRPK2 (phosphorylation reaction; SRPK2 as enzyme, SRSF8 as enzyme target). protein kinase assay, PMID 23602568
- Phosphorylation of RDBP by SRPK2 (phosphorylation reaction; SRPK2 as enzyme, RDBP as enzyme target). protein kinase assay, PMID 23602568
- Phosphorylation of NXT2 by SRPK2 (phosphorylation reaction; SRPK2 as enzyme, NXT2 as enzyme target). protein kinase assay, PMID 23602568
- Phosphorylation of SRSF3 by SRPK2 (phosphorylation reaction; SRPK2 as enzyme, SRSF3 as enzyme target). protein kinase assay, PMID 23602568
- Phosphorylation of SRSF10 by SRPK2 (phosphorylation reaction; SRPK2 as enzyme, SRSF10 as enzyme target). protein kinase assay, PMID 23602568
- Phosphorylation of SRSF12 by SRPK2 (phosphorylation reaction; SRPK2 as enzyme, SRSF12 as enzyme target). protein kinase assay, PMID 23602568
- Phosphorylation of TRA2A by SRPK2 (phosphorylation reaction; SRPK2 as enzyme, TRA2A as enzyme target). protein kinase assay, PMID 23602568
- Phosphorylation of PRPF38A by SRPK2 (phosphorylation reaction; SRPK2 as enzyme, PRPF38A as enzyme target). protein kinase assay, PMID 23602568
- Phosphorylation of ZRANB2 by SRPK2 (phosphorylation reaction; SRPK2 as enzyme, ZRANB2 as enzyme target). protein kinase assay, PMID 23602568
- ZRSR2 interacts with SRPK2 (physical association). anti tag coimmunoprecipitation, epithelial cell, embryonic kidney cell line, PMID 26186194